# Lethal-type popliteal pterygium syndrome
KEGG disease H01931
Also called: Bartsocas-Papas syndrome (BPS)
Category: Congenital malformation

Lethal-type popliteal pterygium syndrome (LPPS), described as an autosomal-recessive form of popliteal pterygium syndrome (PPS) and also known as Bartsocas-Papas syndrome (BPS), is characterized by a more severe phenotype than that associated with the autosomal-dominant form. LPPS is characterised by multiple popliteal pterygia, cutaneous syndactyly, lack of nails, ankyloblepharon, filiform bands between the jaws, hypoplastic external genitalia, cleft lip and/or palate, and fetal or neonatal lethality, although, in the latter case, survival into childhood and beyond has been reported. It has been shown that recessive mutations in RIPK4 cause LPPS.

Genes:
- (BPS1) RIPK4 (receptor interacting serine/threonine kinase 4)
- (BPS2) CHUK (component of inhibitor of nuclear factor kappa B kinase complex)

Classification:
- Human diseases in ICD-11 classification > 20 Developmental anomalies > Multiple developmental anomalies or syndromes > LD26  Syndromes with limb anomalies as a major feature

Cross-references:
- ICD-11: LD26.4Y
- MeSH: C564874
- OMIM: 263650 619339

References:
- Bartsocas CS and Papas CV. Popliteal pterygium syndrome. Evidence for a severe autosomal recessive form. J Med Genet 9:222-6 (1972) PMID:4339984
- Hammond NL et al. Periderm: Life-cycle and function during orofacial and epidermal development. Semin Cell Dev Biol S1084-9521(17)30377-4 (2017) doi:10.1016/j.semcdb.2017.08.021
- Kalay E et al. Mutations in RIPK4 cause the autosomal-recessive form of popliteal pterygium syndrome. Am J Hum Genet 90:76-85 (2012) PMID:22197489 [BPS1]
- Leslie EJ et al. Expanding the genetic and phenotypic spectrum of popliteal pterygium disorders. Am J Med Genet A 167A:545-52 (2015) PMID:25691407 [BPS2]
